# Bis(glutathionyl)spermine disulfide
KEGG compound C16564

Properties
- Formula: C30H54N10O10S2
- Exact mass: 778.3466
- Mol weight: 778.95

Reactions
- Bis(glutathionyl)spermine + NADP+ <=> Bis(glutathionyl)spermine disulfide + NADPH + H+ (R08356, EC 1.8.1.12)

Pathways
- Glutathione metabolism (map00480)

Cross-references
- PubChem: 51090893
- ChEBI: 80570
- J-GLOBAL: J2.803.717A
